benzotriphenylene
Rattus norvegicus, Comparative Toxicogenomics Database, MeSH C006710

Benzotriphenylene binds to protein:
- Ahr (PMID 3024361)

Benzotriphenylene results in increased activity of protein:
- Ahr (PMID 25500124)

Benzotriphenylene results in increased expression of protein:
- Cyp1a1 (PMID 28104439)

Interactions in context:
- benzotriphenylene inhibits the reaction [Benzo(a)pyrene binds to AHR protein] (PMID 29471110)
